MNXR154380: Transport of O-Acetylcarnitine

Reaction: Na(+) [side 1] + O-acetyl-(R)-carnitine [side 1] = Na(+) [side 2] + O-acetyl-(R)-carnitine [side 2]
Mass and charge balanced. Transport between compartments.

The same reaction in each source database:
- BiGG ACRNte (Transport of O-Acetylcarnitine): Sodium [extracellular] + O Acetylcarnitine C9H17NO4 [extracellular] = Sodium [cytosol] + O Acetylcarnitine C9H17NO4 [cytosol]
- Rhea 72099: O-acetyl-(R)-carnitine(out) + Na(+)(out) = O-acetyl-(R)-carnitine(in) + Na(+)(in)
- VMH ACRNte: Sodium [cytosol] + O-acetylcarnitine [cytosol] => Sodium [extracellular] + O-acetylcarnitine [extracellular]
